amthamine
Rattus norvegicus, Comparative Toxicogenomics Database, MeSH C076207

Amthamine results in increased phosphorylation of protein:
- Mapk1, Mapk3 (PMID 30310171)

Amthamine results in increased expression of protein:
- Ppp3ca (PMID 30310171)

Interactions in context:
- amthamine binds to and results in increased activity of HRH2 protein (PMID 30310171)

Effects on cell and tissue processes:
- amthamine results in increased activation of protein kinase B activity, in Myoblasts, Cardiac, Cell Line (PMID 30310171)
- amthamine results in increased positive regulation of adenylate cyclase activity, in Myoblasts, Cardiac, Cell Line (PMID 30310171)
- amthamine results in increased positive regulation of cell growth involved in cardiac muscle cell development, in Myoblasts, Cardiac, Cell Line (PMID 30310171)
- amthamine results in increased positive regulation of phosphoprotein phosphatase activity, in Myoblasts, Cardiac, Cell Line (PMID 30310171)
